Alanine, aspartate and glutamate metabolism in Pseudomonas aeruginosa UCBPP-PA14
Subsystem of Pseudomonas aeruginosa PA14 (BioModels MODEL2205090001), a genome-scale metabolic model of Pseudomonas aeruginosa UCBPP-PA14. It holds 24 reactions and 30 genes.
The model assigns no subsystems; reactions are grouped by the KEGG pathway of their KEGG reaction, so a group may be only a fragment of its pathway.

reaction | equation | compartment | EC | gene rule | PMID
1-pyrroline-5-carboxylate dehydrogenase | 1-Pyrroline-5-carboxylate + 2 H2O + NAD+ -> L-Glutamate + H+ + NADH | cytosol | 1.5.1.12, 1.2.1.88, 1.5.5.2 | PA14_54170 | -
L-alanine transaminase | 2-Oxoglutarate + L-Alanine <-> L-Glutamate + Pyruvate | cytosol | 2.6.1.2, 2.6.1.-, 2.6.1.66 | PA14_27500 or PA14_62400 | -
Aspartate transaminase | 2-Oxoglutarate + L-Aspartate <-> L-Glutamate + Oxaloacetate | cytosol | 2.6.1.1, 2.6.1.57, 2.6.1.84 | PA14_65770 or PA14_23500 or PA14_62480 | -
Glutamine synthetase | ATP + L-Glutamate + Ammonium -> ADP + L-Glutamine + H+ + Phosphate | cytosol | 6.3.1.2 | PA14_67600 | -
Asparagine synthase (glutamine-hydrolysing) | L-Aspartate + ATP + L-Glutamine + H2O -> AMP + L-Asparagine + L-Glutamate + H+ + Diphosphate | cytosol | 6.3.5.4 | PA14_19370 or PA14_37560 or PA14_00640 | -
L-asparaginase | L-Asparagine + H2O -> L-Aspartate + Ammonium | cytosol | 3.5.1.38, 3.5.1.1, 3.5.5.4 | PA14_35440 | -
Adenylosuccinate synthase | L-Aspartate + GTP + IMP -> N6-(1,2-Dicarboxyethyl)-AMP + GDP + 2 H+ + Phosphate | cytosol | 6.3.4.4 | PA14_65230 | -
Adenylsuccinate lyase | N6-(1,2-Dicarboxyethyl)-AMP <-> AMP + Fumarate | cytosol | 4.3.2.2 | PA14_30110 | -
Argininosuccinate lyase | N(omega)-(L-Arginino)succinate <-> L-Arginine + Fumarate | cytosol | 4.3.2.1 | PA14_69500 | -
Argininosuccinate synthase | L-Aspartate + ATP + L-Citrulline -> AMP + N(omega)-(L-Arginino)succinate + H+ + Diphosphate | cytosol | 6.3.4.5 | PA14_18740 | -
Aspartate carbamoyltransferase | L-Aspartate + Carbamoyl phosphate -> N-Carbamoyl-L-aspartate + H+ + Phosphate | cytosol | 2.1.3.2 | PA14_05260 | -
L-aspartate oxidase | L-Aspartate + H2O + O2 -> Hydrogen peroxide + Ammonium + Oxaloacetate | cytosol | 1.4.3.2, 1.4.3.16 | PA14_54450 | -
L-aspartase | L-Aspartate -> Fumarate + Ammonium | cytosol | 4.3.1.1 | PA14_71650 | -
Glutamate Decarboxylase | L-Glutamate + H+ -> 4-Aminobutanoate + CO2 | cytosol | 4.1.1.15, 4.1.1.19 | PA14_63990 | -
4-aminobutyrate transaminase | 4-Aminobutanoate + 2-Oxoglutarate -> L-Glutamate + Succinic semialdehyde | cytosol | 2.6.1.19, 2.6.1.22 | PA14_03450 | -
Glutamate dehydrogenase  NAD | L-Glutamate + H2O + NAD+ -> 2-Oxoglutarate + H+ + NADH + Ammonium | cytosol | 1.4.1.4, 1.4.1.2, 1.4.1.3 | PA14_24445 | -
Glutamate synthase  NADH2 | 2-Oxoglutarate + L-Glutamine + H+ + NADH -> 2 L-Glutamate + NAD+ | cytosol | 1.4.1.14, 1.4.1.13 | PA14_05750 or (PA14_66560 and PA14_66570) | -
Glutamate synthase (NADPH) | 2-Oxoglutarate + L-Glutamine + H+ + NADPH -> 2 L-Glutamate + NADP+ | cytosol | 1.4.1.13, 1.4.1.14 | PA14_05750 or (PA14_66560 and PA14_66570) | -
Succinate-semialdehyde dehydrogenase (NADP) | H2O + NADP+ + Succinic semialdehyde -> 2 H+ + NADPH + Succinate | cytosol | 1.2.1.79, 1.2.1.16, 1.2.1.20 | PA14_03430 | -
Glutaminase | L-Glutamine + H2O -> L-Glutamate + Ammonium | cytosol | 6.3.5.5, 1.4.1.13, 1.4.7.1, 3.5.1.2, 3.5.1.38, 4.3.3.6, 6.3.4.2, 6.3.5.2, 6.3.5.4 | PA14_43320 or PA14_46970 | -
Glutamine phosphoribosyldiphosphate amidotransferase | L-Glutamine + H2O + 5-Phospho-alpha-D-ribose 1-diphosphate -> L-Glutamate + Diphosphate + 5-Phospho-beta-D-ribosylamine | cytosol | 2.4.2.14 | PA14_23920 | -
Carbamoyl-phosphate synthase (glutamine-hydrolysing) | 2 ATP + L-Glutamine + H2O + Bicarbonate -> 2 ADP + Carbamoyl phosphate + L-Glutamate + 2 H+ + Phosphate | cytosol | 6.3.5.5 | PA14_62910 and PA14_62930 | -
L-asparaginase | L-Asparagine + H2O -> L-Aspartate + Ammonium | periplasm | 3.5.1.1, 3.5.1.38, 3.5.5.4 | PA14_46970 | -
Glutaminase | L-Glutamine + H2O -> L-Glutamate + Ammonium | periplasm | 1.4.1.13, 1.4.7.1, 3.5.1.2, 3.5.1.38, 4.3.3.6, 6.3.4.2, 6.3.5.2, 6.3.5.4, 6.3.5.5 | PA14_46970 | -